Pathway figure: A brief graphic abstract of this study
Paper: Role of the ERK1/2 Signaling Pathway in Osteogenesis of Rat Tendon-Derived Stem Cells in Normoxic and Hypoxic Cultures. Pei Li, et al. Int J Med Sci. 2016;13(8):629-637. PMC4974911, F7
Text mining of the figure suggests these Homo sapiens genes: IK, DYRK3, ALPP, ATHS, SLPI, CCL27, ATRNL1, PDLIM3, NAT10, ASRGL1, RUNX2, COL6A1, COL6A2, COL6A3, COL6A5, COL6A6, COL7A1, COL8A1, COL8A2, COL9A1, COL9A2, COL9A3, COL10A1, COL11A1, COL11A2, COL12A1, COL13A1, COL14A1, COL15A1, COL16A1, COL17A1, COL18A1, COL19A1, COL20A1, COL21A1, COL22A1, COL23A1, COL24A1, COL25A1, COL26A1, COL27A1, COL28A1, COL1A1, COL1A2, COL4A1, COL4A2, COL4A3, COL4A4, COL4A5, COL4A6, COL5A1, COL5A2, COL5A3

Caption: A brief graphic abstract of this study. Rat tendon-derived stem cells (rTDSCs) were cultured in normoxic (20% O2) and hypoxic (3% O2) cultures. Osteogenesis capacity of rTDSCs in normoxic culture was promoted compared with that in hypoxic culture, whereas inhibition of ERK1/2 signaling pathway attenuated osteogenesis of rTDSCs both in normoxic and hypoxic cultures.
